Complex: rcsAB DNA-binding transcription factor complex
Organism: Escherichia coli K-12
Complex Portal accession: CPX-5762
Assembly: Heterodimer

Transcription factor complex activated by phosphorylation on Asp-56 of rcsB by the Rcs phosphorelay system. Required for expression of the colanic acid capsular polysaccharide operon, binding to the RcsAB box centered at 105 nucleotides upstream of the transcription start site. Also activates the yjb operon involved in exopolysaccharide synthesis, auto-regulates rcsA expression and negatively regulates the flhDC flagellar master regulator.

Properties: Binds to DNA as an asymmetric dimer. Phosphorylation enhances rcsB DNA binding affinity and may also facilitate interaction with RNA polymerase and thus activate transcription.

Gene Ontology: transcription factor complex (GO:0005667); sequence-specific DNA binding (GO:0043565); DNA-binding transcription activator activity (GO:0001216); DNA-binding transcription repressor activity (GO:0001217); negative regulation of transcription, DNA-templated (GO:0045892); positive regulation of transcription, DNA-templated (GO:0045893); regulation of capsule organization (GO:1901913); regulation of bacterial-type flagellum-dependent cell motility (GO:1902021)

Components:
- rcsB (Transcriptional regulatory protein RcsB, UniProt P0DMC7), 1 copy
- rcsA (Transcriptional regulatory protein RcsA, UniProt P0DMC9), 1 copy

Evidence: physical interaction evidence used in manual assertion (ECO:0000353); intact:EBI-25590633
References: PMID 26635367, PMID 29897834